Examples of the regulation of plant immunity by conventional and unconventional ubiquitination
Conventional and unconventional ubiquitination in plant immunity. Bangjun Zhou, et al. Mol Plant Pathol. 2017 Dec;18(9):1313-1330. PMC6638253, F3

Examples of the regulation of plant immunity by conventional and unconventional ubiquitination. The conventional K48‐linked ubiquitination usually targets substrate proteins for 26S proteasome‐dependent degradation, as in several examples shown in this figure. The U‐box proteins PUB12/PUB13 and PUB22 attenuate pathogen‐associated molecular pattern (PAMP)‐triggered immunity (PTI) signalling by targeting the pattern recognition receptor FLS2 and the exocyst complex subunit Exo70B2, respectively, for 26S proteasome‐dependent degradation. During the co‐evolution between pathogens and plants, pathogens have evolved effectors to modulate the host ubiquitin system to subvert plant immunity. The avirulence effector AvrPiz‐t from Magnaporthe oryzae targets the positive PTI regulators, APIP6 and APIP10, for degradation to suppress PTI in rice. As a mechanism of counterattack by the plant, APIP6 and APIP10 ubiquitinate AvrPiz‐t, leading to the degradation of the effector to promote host immunity. In addition, APIP6 ubiquitinates the negative immunity regulator OsELF3‐2 to promote PTI, and APIP10 functions as a negative regulator of the R protein Piz‐t‐mediated effector‐triggered immunity (ETI). Two other bacterial effectors, AvrptoB and XopL, exhibit C‐terminal ubiquitin ligase activity. AvrPtoB ubiquitinates the receptor proteins FLS2 and CERK1, as well as the protein kinase Fen, for degradation to suppress PTI and ETI, respectively. XopL specifically interacts with plant ubiquitin E2 enzymes, AtUBC28 and AtUBC11, to mediate the formation of predominantly K11‐linked polyubiquitin chains to target as yet unknown substrate(s). In the regulation of plant immunity by unconventional ubiquitination, K63‐linked ubiquitination has been shown to be involved in Fen‐mediated immunity. However, it is unknown at present how FNI3/SUV‐directed K63‐linked ubiquitination regulates Fen‐mediated immunity. K63‐linked polyubiquitination also functions as a dual targeting signal for BRI1 internalization and sorting along the endocytic pathway to remove the suppression effect of PTI by brassinosteroid (BR) signalling. The Arabidopsis ubiquitin E2 AtUBC1/AtUBC2 and RING‐type E3 ligases HUB1/HUB2 together mediate the monoubiquitination of histone H2B to tune plant immunity through an effect on the expression of plant immunity‐associated genes. BIK1, botrytis‐induced kinase 1; BSK1, BR‐signalling kinase 1; BSU1, BRI1 suppressor protein 1; CDG1, constitutive differential growth 1; CERK1, chitin elicitor receptor kinase 1; TGN/EE, trans‐Golgi network and early endosome; Ub, ubiquitin.

Automatic matches of the figure's words to Homo sapiens gene names (unchecked): ITM2B, SERPINB6, ARRB1, APIP
